To explore the Radix Paeoniae Rubra-Flos Carthami herb pair's potential mechanism in the treatment of ischemic stroke by network pharmacology and molecular docking technology
To explore the Radix Paeoniae Rubra-Flos Carthami herb pair's potential mechanism in the treatment of ischemic stroke by network pharmacology and molecular docking technology. Xingyu Chen, et al. Medicine (Baltimore). 2021 Dec 10;100(49):e27752. PMC8663872, F7

KEGG pathway diagram. (A) MAPK signaling pathway. (B) NF-kappa B signaling pathway. (C) PI3K-Akt signaling pathway. (D) VEGF signaling pathway. (E) TNF signaling pathway. The red nodes indicate relevant enriched targets.

Candidate Homo sapiens genes, from OCR of the figure and alias matching: LTA, LAT, MYC, TIRAP, 100187907, DAXX, STAR, MAK, MAX, MGA, ACE, CD19, CHIA, CDC42, BAD, BID, RAF1, MAFK, GAL, FADD, ITCH, TH
